pelargonidin conjugates biosynthesis (MetaCyc pathway)

8 reactions in ModelSEED biochemistry, ordered through shared intermediates.

1. Malonyl-CoA + Pelargonidin 3-glucoside <=> CoA + Pelargonidin 3-O-(6-O-malonyl-beta-D-glucoside)
  malonyl-CoA:anthocyanidin-3-O-beta-D-glucoside 6''-O-malonyltransferase, rxn04616; EC 2.3.1.171; dG'0 0.5 +/- 0.6 kcal/mol (eQuilibrator)
2. UDP-L-rhamnose + Pelargonidin 3-glucoside <=> UDP + H+ + Pelargonidin 3-O-rutinoside
  R06802, rxn04617; EC 2.4.1.-; dG'0 -3.6 +/- 0.5 kcal/mol (eQuilibrator)
3. UDP-glucose + Pelargonidin 3-O-rutinoside => UDP + H+ + Pelargonidin 3-rutinoside-5-glucopyranoside
  UDP-glucose:pelargonidin 3-O-rutinoside 5-O-beta-D-glucosyltransferase, rxn04618; EC 2.4.1.116; dG'0 -18.3 +/- 0.5 kcal/mol (eQuilibrator)
4. Pelargonidin 3-glucoside + UDP-GLUCOSE => UDP + H+ + pelargonidin-3,5-diglucoside
  RXN-7828.c, rxn24466; EC 2.4.1.-; dG'0 -18.9 +/- 0.4 kcal/mol (eQuilibrator)
5. UDP-glucose + Pelargonidin 3-glucoside => UDP + H+ + pelargonidin-3,5-diglucoside
  RXN-7828.c.metaexp.CPD-12575, rxn24467; EC 2.4.1.-; dG'0 -18.3 +/- 0.5 kcal/mol (eQuilibrator)
6. Caffeoyl-CoA + Pelargonidin 3-glucoside <=> CoA + pelargonidin 3-O-beta-D-caffeoylglucoside
  RXN-7997.c, rxn24551; EC 2.3.1.-
7. 4-Coumaroyl-CoA + Pelargonidin 3-glucoside <=> CoA + H+ + pelargonidin 3-O-beta-D-p-coumaroylglucoside
  RXN-7998.c, rxn24552; EC 2.3.1.-
8. Pelargonidin 3-O-rutinoside + UDP-GLUCOSE => UDP + H+ + Pelargonidin 3-rutinoside-5-glucopyranoside
  cyanidin-3-rhamnosylglucoside 5-O-glucosyltransferase, rxn24469; EC 2.4.1.116; dG'0 -18.9 +/- 0.4 kcal/mol (eQuilibrator)

Classes: Anthocyanin Biosynthesis; Flavonoid Biosynthesis; Phenylpropanoid Derivative Biosynthesis; Secondary Metabolite Biosynthesis

Contained in: superpathway of anthocyanin biosynthesis (from pelargonidin 3-O-glucoside)